Organism: Homo sapiens
Source: PhosphoSitePlus kinase-substrate dataset
Notation: residue and position, then seven residues on each side, with modifiable residues in lower case

Substrates (1):
- TTLL4 (tubulin tyrosine ligase like 4): S912 LEVNISPsLHSSSPL in TTL (in vivo)

Kinase: NEK5 (NIMA related kinase 5)
